The Outer Membrane Anion Porin, TsaT (TsaT) Family (TC 9.A.56)

Transporter Classification Database family. Class 9: Incompletely Characterized Transport Systems; subclass 9.A: Recognized transporters of unknown biochemical mechanism.

Inducible mineralization of 4-toluenesulphonate (TSA) by Comamonas testosteroni T-2 is initiated by a secondary transport system, followed by oxygenation and oxidation by TsaMBCD to 4-sulphobenzoate under the regulation of TsaR and TsaQ. Mampel et al. (2004) presented evidence for a novel, two-component transport system (TsaST). TsaT was reported to be an outer-membrane porin forming an anion-selective channel that works in co-operation with the secondary transporter, TsaS, (9.A.29.1.1) located in the inner membrane. tsaT was identified as a 1017-bp ORF (open reading frame) on plasmid pTSA upstream of the TSA-catabolic genes in the tsa operon. Expression of tsaT was regulated by TsaR, the transcriptional activator of the tsa regulon. The presence of tsaT was concomitant with the presence of the tsa operon in different TSA-degrading isolates. tsaT was expressed in Escherichia coli and was detected in the outer membrane. A 22-amino-acid leader peptide was identified. The purified protein was reconstituted in lipid bilayer membrane and was reported to form anion-selective channels with a single-channel conductance of 3.5 nS in 1 M KCl. Downstream of tsaT, a constitutively expressed 720-bp ORF (tsaS) was identified. tsaS codes for a hydrophobic protein which is most likely localized in the cytoplasmic membrane. tsaS is adjacent to tsaT, but showed a different transcriptional profile (Mampel et al., 2004).

TsaT is homologous to (32% identity) to solute binding proteins of the DctP family (Trap-T systems) (P37735; TC# 2.A.56.1.1). Therefore, its assignment as an outer membrane porin is in doubt. It is in the DctP or SBP_bac_7 family. (M. Saier, unpublished observation)

The proposed generalized transport reaction provided by TsaT is:

aromatic acid (out) → aromatic acid (periplasm)